MNXR123147: RXN0-2606.c

Reaction: a stabilized RecA filament-DNA complex (MNXM21838) = an unstable RecA filament-DNA complex (MNXM22380)
Not balanced or not checked.
Compounds:
- a stabilized RecA filament-DNA complex (MNXM21838; metacycM:Stabilized-RecA-Filament-DNA-Complex)
- an unstable RecA filament-DNA complex (MNXM22380; metacycM:Unstable-RecA-Filament-DNA-Complex)

The same reaction in each source database:
- MetaCyc RXN0-2606: an unstable RecA filament-DNA complex => a stabilized RecA filament-DNA complex
- ModelSEED rxn26020 (RXN0-2606.c): Unstable-RecA-Filament-DNA-Complex = Stabilized-RecA-Filament-DNA-Complex
